Wee1-like protein kinase (gene WEE1, UniProt P30291, HMDBP01212, locus 11p15.3-p15.1); also called WEE1hu, Wee1A kinase

Organism: Homo sapiens
EC: 2.7.10.2
Location: Nucleus
General function: Involved in protein kinase activity
Specific function: May act as a negative regulator of entry into mitosis (G2 to M transition) by protecting the nucleus from cytoplasmically activated cyclin B1-complexed CDK1 before the onset of mitosis. Its activity increases during S and G2 phases and decreases at M phase when it is hyperphosphorylated. A correlated decrease in protein level occurs at M/G1 phase, probably due to its degradation. Specifically phosphorylates and inactivates cyclin B1-complexed CDK1 reaching a maximum during G2 phase and a minimum as cells enter M phase. Phosphorylation of cyclin B1-CDK1 occurs exclusively on 'Tyr-15' and phosphorylation of monomeric CDK1 does not occur
Domains: Pkinase (PF00069)

Associated metabolites:
Magnesium; Adenosine triphosphate; ADP

Gene Ontology:
Component: nucleus; intracellular membrane-bounded organelle; membrane-bounded organelle; organelle
Function: cation binding; non-membrane spanning protein tyrosine kinase activity; protein tyrosine kinase activity; protein serine/threonine kinase activity; protein kinase activity; atp binding; ion binding; metal ion binding; binding; catalytic activity; transferase activity; transferase activity, transferring phosphorus-containing groups; kinase activity; nucleoside binding; purine nucleoside binding; magnesium ion binding; adenyl nucleotide binding; adenyl ribonucleotide binding
Process: mitosis; nuclear division; organelle fission; cellular process; cellular component organization at cellular level; organelle organization; metabolic process; protein amino acid phosphorylation; phosphorylation; phosphate metabolic process; phosphorus metabolic process; cellular metabolic process

References:
PMID 19690332, PMID 18691976, PMID 15302935, PMID 17081983, PMID 18220336, PMID 17344846, PMID 17192257, PMID 7743995, PMID 11528126, PMID 1840647, PMID 8428596, PMID 15150265, PMID 15837193